SERGEF (secretion regulating guanine nucleotide exchange factor)
Signalling relations curated in SPIKE. Organism: Homo sapiens.

Member of: GEFs (family)
Upstream: ATM regulates (effect not stated) SERGEF by phosphorylation [Matsuoka 2007, PMID 17525332]
Interacts with: DPH3 (Y2H) [PMID 14980502, 17145710]; EXOC2 (Y2H) [PMID 14980502, 17145710]